Ras-related protein Rab-11A
KEGG ortholog K07904
Symbol: RAB11A

[Pathways]
  Endocytosis (map04144)
  Endocrine and other factor-regulated calcium reabsorption (map04961)
  Vasopressin-regulated water reabsorption (map04962)
  Pancreatic secretion (map04972)
  Influenza A (map05164)

[Functional classification]
  KEGG Orthology (KO) > Brite Hierarchies > Protein families: genetic information processing > Membrane trafficking
  KEGG Orthology (KO) > Brite Hierarchies > Protein families: signaling and cellular processes > Exosome
  KEGG Orthology (KO) > Brite Hierarchies > Protein families: signaling and cellular processes > GTP-binding proteins
  Membrane trafficking > Protein recycling > Rab GTPases and associated proteins > Rab GTPases
  Exosome > Exosomal proteins > Exosomal proteins of other body fluids (saliva and urine)
  Exosome > Exosomal proteins > Exosomal proteins of colorectal cancer cells
  GTP-binding proteins > Small (monomeric) G-proteins > Rab Family > Rab11/25 [OT]

[Genes in model organisms]
  Homo sapiens (human): RAB11A
  Mus musculus (house mouse): Rab11a
  Drosophila melanogaster (fruit fly): Rab11
  Caenorhabditis elegans (nematode): rab-11.1, rab-11.2
  Arabidopsis thaliana (thale cress): RABA3, ARA-2, RABA2b, RAB11c, RABA1b, RABA1i, RABA5d, ARA4, RABA4D, RABA1g, RABA2c, RABA1d, RABA4B, RABA1c, RABA5a, RABA4C, RABA2D, RABA1f, RABA4a
  Rattus norvegicus (rat): Rab11a
  Danio rerio (zebrafish): rab11al, rab11a
  Schizosaccharomyces pombe (fission yeast): ypt3
  Oryza sativa japonica (Japanese rice): 4334619, 4337555, 4339623, OsJ_21648, 4346744

[References]
  Gromov PS et al. Human rab11a: transcription, chromosome mapping and effect on the expression levels of host GTP-binding proteins. FEBS Lett 429:359-64 (1998) PMID:9662449
  Swiatecka-Urban A et al. Myosin Vb is required for trafficking of the cystic fibrosis transmembrane conductance regulator in Rab11a-specific apical recycling endosomes in polarized human airway epithelial cells. J Biol Chem 282:23725-36 (2007) doi:10.1074/jbc.M608531200
